UMP biosynthesis via de novo pathway in Streptococcus pyogenes serotype M28 (strain MGAS6180)

Class: Pyrimidine metabolism

Sub-pathway: (S)-dihydroorotate from bicarbonate
Step 2 of 3: Aspartate carbamoyltransferase catalytic subunit, gene pyrB (M28_Spy0621), UniProt Q48U71, EC 2.1.3.2
  carbamoyl phosphate + L-aspartate = N-carbamoyl-L-aspartate + phosphate + H(+) [RHEA:20013]
  Function: Catalyzes the condensation of carbamoyl phosphate and aspartate to form carbamoyl aspartate and inorganic phosphate, the committed step in the de novo pyrimidine nucleotide biosynthesis pathway.
  Evidence for the pathway: by sequence model

Sub-pathway: UMP from orotate
Step 1 of 2: Orotate phosphoribosyltransferase, gene pyrE (M28_Spy0684), UniProt Q48U09, EC 2.4.2.10
  orotidine 5'-phosphate + diphosphate = orotate + 5-phospho-alpha-D-ribose 1-diphosphate [RHEA:10380]
  Cofactors: Mg(2+)
  Function: Catalyzes the transfer of a ribosyl phosphate group from 5-phosphoribose 1-diphosphate to orotate, leading to the formation of orotidine monophosphate (OMP).
  Evidence for the pathway: by sequence model
Step 2 of 2: Orotidine 5'-phosphate decarboxylase, gene pyrF (M28_Spy0683), UniProt Q48U10, EC 4.1.1.23
  orotidine 5'-phosphate + H(+) = UMP + CO2 [RHEA:11596]
  Function: Catalyzes the decarboxylation of orotidine 5'-monophosphate (OMP) to uridine 5'-monophosphate (UMP).
  Evidence for the pathway: by sequence model
